Ovgp1 (MGI:MGI:106661)
Organism: Mus musculus
Type: Gene Ontology causal activity model

Annotated activities:
- Ovgp1 acts causally upstream of or within negative regulation of binding of sperm to zona pellucida [PMID 19808884]
Other statements:
- Ovgp1 (located in egg coat) [PMID 19808884]
- Ovgp1 (located in perivitelline space) [PMID 19808884]